Increase, Cytotoxicity (epithelial cells) leads to Increase, Inflammation
Key event relationship 780, AOP-Wiki
Upstream event: Increase, Cytotoxicity (epithelial cells)
Downstream event: Increase, Inflammation

Part of:
- Epithelial cytotoxicity leading to forestomach tumors (in mouse and rat) (AOP 115)